A KEGG ortholog group

[Pathways]
- Type I polyketide structures (map01052)

[Functional classification]
- KEGG Orthology (KO) > Brite Hierarchies > Protein families: metabolism > Polyketide biosynthesis proteins
- Polyketide biosynthesis proteins > Polyketide synthase (PKS) > Modular type I PKS > cis-AT PKS > Stigmatellin PKS

This ortholog is stigmatellin polyketide synthase StiF.
KEGG ortholog K16410
Symbol: stiF

[References]
- Gaitatzis N et al. The biosynthesis of the aromatic myxobacterial electron transport inhibitor stigmatellin is directed by a novel type of modular polyketide synthase. J Biol Chem 277:13082-90 (2002) PMID:11809757
